Pathway figure: Cross talk between multiple signaling pathways involved in tumor progression and resistance
Paper: Cancer Stem Cells and Radioresistance: Rho/ROCK Pathway Plea Attention. Annapurna Pranatharthi, et al. Stem Cells Int. 2016;2016:5785786. PMC5002480, F1
Candidate Homo sapiens genes, from OCR of the figure and alias matching: RHO, BRCA2, TF, ATR, ATM
